SynGO synapse annotation of C1ql1
Organism: Mus musculus
Type: Gene Ontology causal activity model
Rationale: Postembedding immunogold EM images of endogenous C1ql1 in adult WT mouse cerebellum show the localization of the protein in the synaptic cleft between climbing fiber terminals and Purkinye cell spines. 20/4/2018 Pim - C1QRF_MOUSE, C1q-related factor, C1qrl1, C1q/TNF-related protein 14 is a secreted protein.. Experimental description: Postembedding immunogold EM images of endogenous C1ql1 in adult WT mouse cerebellum. Legend to Fig. 1B, p. 318

Annotated activities:
1. activity of C1ql1 [electron microscopy, immunodetection assay: PMID 25611509]
   occurs in: synaptic cleft (part of cerebellar climbing fiber to Purkinje cell synapse) [PMID 25611509]

Gene products: C1ql1